A human signalling or metabolic network element (an asterisk marks a variant)

## Definition
TypeIH -- ABO*B -> TypeIB

## Steps
1) TypeIH (IV2Fuc-Lc4Cer) is converted or moved to TypeIB (Type IB glycolipid) by ABO*B (ABO*).

## Variants
28v2 (ABO*B)  ABO B allele

## Metabolites
IV2Fuc-Lc4Cer (G00044)
Type IB glycolipid (G00039)

## Genes
ABO; ABO, alpha 1-3-N-acetylgalactosaminyltransferase and alpha 1-3-galactosyltransferase (GeneID 28)

This network is Blood group B antigen type 1 biosynthesis.
KEGG network element N01653, Homo sapiens
Type: Reference

## Network maps
Blood group carbohydrate antigen biosynthesis (nt06035)

## Pathways
Glycosphingolipid biosynthesis - lacto and neolacto series (hsa00601)

## References
Jajosky RP et al. ABO blood group antigens and differential glycan expression: Perspective on the evolution of common human enzyme deficiencies. iScience 26:105798 (2023) PMID:36691627
